Curated chemical-gene interactions, Comparative Toxicogenomics Database
Organism: organism not stated

The compound results in increased activity of protein:
- TRPV4 (PMID 22187434)

Interactions in context:
- [the compound results in increased activity of TRPV4 protein] which results in increased transport of Calcium (PMID 22187434)

Compound: 5,6-epoxy-8,11,14-eicosatrienoic acid (MeSH C040776)
